Trp_leader regulon
Corynebacterium efficiens YS-314, RegPrecise 3

Biological process: Tryptophan biosynthesis
Regulator family: RF00513
Regulog: Trp_leader - Corynebacteriaceae
Regulator type: RNA regulatory element
Size: 6 genes in 1 operons
Method: comparative genomics reconstruction; positions are relative to the first gene's start codon

Regulated operons:
Operon trpE-trpG-trpD-trpC-trpB-trpA
  Element: AGTGGTGGTGGCGCG... at -185 (score 26.5)
  trpE (CE2868): Anthranilate synthase, aminase component (EC 4.1.3.27)
  trpG (CE2869): Anthranilate synthase, amidotransferase component (EC 4.1.3.27)
  trpD (CE2870): Anthranilate phosphoribosyltransferase (EC 2.4.2.18)
  trpC (CE2871): Indole-3-glycerol phosphate synthase (EC 4.1.1.48) / Phosphoribosylanthranilate isomerase (EC 5.3.1.24)
  trpB (CE2872): Tryptophan synthase beta chain (EC 4.2.1.20)
  trpA (CE2873): Tryptophan synthase alpha chain (EC 4.2.1.20)
